Possible Homo sapiens genes, matched automatically to the figure's text: TLR4, MYD88, IRF3, STAT1

Caption: In bone marrow derived MΦs, IFNα receptor is necessary for optimal expression and IFNα-mediated induction of mA3 mRNA. IFNα-mediated mA3 mRNA enhancement requires IFNαR, PKC and STAT1. Pharmacological inhibition of PKC with Rottlerin suppressed IFNα-mediated STAT1 and mA3 mRNA induction, while specific inhibitors of ERK, P38, and JNK results in enhancement of IFNαR mediated IFNα induction of mA3 mRNA. Additionally, ligand-activation of TLR4 induces mA3 mRNA through the TLR4•TRIF•IRF3•PKC pathway. In IFNαR sufficient cells, PKC positively regulates LPS mediated mA3 mRNA induction. Induction of mA3 could also occur through LPS activation of TLR4-mediated IFNβ production in a paracrine manner. Induction of mA3 by TLR4•LPS is negatively regulated by pharmacological inhibitors of ERK, P38, and JNK. These MAP kinases regulate mA3 mRNA induction by LPS via MyD88 independent of IFNαR. PD 98059, SP 600125, SB 203580, and Rottlerin respectively inhibit ERK, JNK, P38, and PKC in that order.
Paper: IFNα and LPS up-regulate APOBEC3 (A3) mRNA through different signaling pathways. Harshini V. Mehta, et al. J Immunol. ;189(8):4088-4103. PMC3531240, Figure 11
Pathway figure: IFNA and LPS up-regulate APOBEC3 (A3) mRNA through different signaling pathways
